precolibactin 16b (cpd46213) in ModelSEED biochemistry

formula C37H39N9O6S2, charge 0, mass 769.892; SMILES C[C@H]1CCC(C2=C(CC(=O)NCC(=O)c3csc(C(=N)C(=O)c4csc(CNC(=O)CC5=C(C6=N[C@@H](C)CC6)C(=O)NC56CC6)n4)n3)C3(CC3)NC2=O)=N1; InChIKey NWUPXZAZUAPYEW-ROUUACIJSA-N

MetaCyc CPD-22720

Formed in:
- Acceptor + precolibactin 16a <=> H+ + Donor-H2 + precolibactin 16b (rxn57398)
- NH3 + colibactin => H2O + H+ + precolibactin 16b (rxn60300)